2,4-D n-butyl ester
Gallus gallus, Comparative Toxicogenomics Database, MeSH C012267

2,4-D n-butyl ester results in decreased activity of protein:
- CNP (PMID 2995884)
